Pathway figure: Schematic figure illustrating the signaling pathway activation with mechanical ventilation and endotoxemia
Paper: Attenuation of Ventilation-Induced Endoplasmic Reticulum Stress Associated with Lung Injury Through Phosphoinositide 3-Kinase-Gamma in a Murine Endotoxemia Model. Li-Fu Li, et al. Int J Mol Sci. 2025 Jun;26(12). PMC12192643, F7
Automatic matches of the figure's words to Homo sapiens gene names (unchecked): IRF6, HSPA5, ERN1, EIF2AK3, ATF6, MMP9, DDIT3, CASP1, CASP2, CASP4, CASP5, CASP6, CASP8, CASP9, CASP10, CASP12, CASP14, CASP3, CASP7

Caption: Schematic figure illustrating the signaling pathway activation with mechanical ventilation and endotoxemia. Endotoxin-enhanced augmentation of mechanical stretch-mediated cytokine production, ER stress, and lung injury was reduced by the administration of 4-PBA and with PI3K-γ homozygous knockout
